Organism: Comamonadaceae
Source: RegPrecise 3
Regulator type: Transcription factor
Genomes: Acidovorax sp. JS42 (16 genes); Polaromonas sp. JS666 (15 genes); Rhodoferax ferrireducens DSM 15236 (16 genes); Polaromonas naphthalenivorans CJ2 (13 genes); Verminephrobacter eiseniae EF01-2 (8 genes); Leptothrix cholodnii SP-6 (10 genes); Acidovorax avenae subsp. citrulli AAC00-1 (12 genes); Delftia acidovorans SPH-1 (17 genes); Comamonas testosteroni KF-1 (12 genes); Methylibium petroleiphilum PM1 (15 genes); Variovorax paradoxus S110 (19 genes)
Most common sites: TAGAACGACCGTTCTT, TAGAACGATCGTTCGT, AAGAACGGTCGTACTA, AAGAACGACCGTTCTA, TAGAACGACCGTTCGT, AAGCACGATCGTTCGT

Regulated gene orthologs, most conserved first:
- fadP (Predicted transcriptional regulator for fatty acid degradation FadP, TetR family): 10 of 11 genomes (Ajs_0591, Bpro_3958, Rfer_3520, Pnap_3478, Veis_1225, Lcho_4033, Daci_1336, CtesDRAFT_3123, Mpe_A0420, Vapar_0809)
- acdH (Acyl-CoA dehydrogenase (EC 1.3.99.3)): 10 of 11 genomes (Ajs_0592, Bpro_3957, Rfer_3519, Pnap_3477, Veis_1224, Lcho_4032, Daci_1337, CtesDRAFT_3122, Mpe_A0419, Vapar_0810)
- etfB (Electron transfer flavoprotein, beta subunit): 9 of 11 genomes (Ajs_2810, Bpro_3143, Rfer_1957, Pnap_1223, Lcho_2540, Aave_2168, Daci_2390, Mpe_A1296, Vapar_3374)
- etfA (Electron transfer flavoprotein, alpha subunit): 9 of 11 genomes (Ajs_2809, Bpro_3142, Rfer_1958, Pnap_1224, Lcho_2539, Aave_2169, Daci_2391, Mpe_A1297, Vapar_3373)
- acdH2 (Acyl-CoA dehydrogenase (EC 1.3.99.3)): 9 of 11 genomes (Ajs_2808, Bpro_3141, Rfer_1959, Pnap_1225, Lcho_2538, Aave_2170, Daci_2393, Mpe_A1298, Vapar_3372)
- acdB (Enoyl-CoA hydratase (EC 4.2.1.17) / 3,2-trans-enoyl-CoA isomerase (EC 5.3.3.8) / 3-hydroxyacyl-CoA dehydrogenase (EC 1.1.1.35)): 9 of 11 genomes (Ajs_0594, Bpro_3956, Rfer_3517, Pnap_3476, Lcho_4031, Daci_1339, CtesDRAFT_3120, Mpe_A0417, Vapar_0812)
- acdA (3-ketoacyl-CoA thiolase (EC 2.3.1.16) @ Acetyl-CoA acetyltransferase (EC 2.3.1.9)): 9 of 11 genomes (Ajs_0595, Bpro_3953, Rfer_3516, Pnap_3474, Lcho_4030, Daci_1340, CtesDRAFT_3119, Mpe_A0416, Vapar_0814)
- fadB (Enoyl-CoA hydratase (EC 4.2.1.17) / Delta(3)-cis-delta(2)-trans-enoyl-CoA isomerase (EC 5.3.3.8) / 3-hydroxyacyl-CoA dehydrogenase (EC 1.1.1.35) / 3-hydroxybutyryl-CoA epimerase (EC 5.1.2.3)): 8 of 11 genomes (Bpro_2573, Rfer_2386, Pnap_1842, Veis_1792, Aave_2880, Daci_3313, CtesDRAFT_0956, Mpe_A1775)
- fadA (3-ketoacyl-CoA thiolase (EC 2.3.1.16)): 8 of 11 genomes (Bpro_2572, Rfer_2385, Pnap_1843, Veis_1791, Aave_2879, Daci_3314, CtesDRAFT_0957, Mpe_A1776)
- etfD (Electron transfer flavoprotein-ubiquinone oxidoreductase (EC 1.5.5.1)): 7 of 11 genomes (Ajs_1950, Rfer_3018, Veis_3981, Lcho_2069, Aave_3139, Daci_4310, Mpe_A1443)
- echH (Enoyl-CoA hydratase (EC 4.2.1.17)): 7 of 11 genomes (Ajs_0598, Pnap_3473, Lcho_4029, Daci_1343, CtesDRAFT_3116, Mpe_A0414, Vapar_0820)
- acdH3 (Acyl-CoA dehydrogenase (EC 1.3.99.3)): 7 of 11 genomes (Bpro_2570, Rfer_2384, Veis_1790, Aave_2877, Daci_3315, CtesDRAFT_0958, Mpe_A1777)
- acdQ (Acyl-CoA dehydrogenase, long-chain specific, mitochondrial precursor (EC 1.3.99.13)): 5 of 11 genomes (Ajs_3393, Rfer_1646, Veis_2104, Aave_3439, Vapar_1274)
- acdP (Acyl-CoA dehydrogenase family protein): 5 of 11 genomes (Ajs_3394, Rfer_1645, Veis_2105, Aave_3440, Vapar_1273)

Regulog: FadP - Comamonadaceae
Biological process: Fatty acid degradation
Regulator family: TetR
